MNXR186925: reaction in the MetaNetX namespace

Reaction: a sulfurated [sulfur carrier] (MNXM162398) + a reduced two electron carrier (MNXM36) + a carboxy-adenylated-[ThiS sulfur-carrier protein] (MNXM8251) = AMP (MNXM728294) + Thiocarboxyadenylated-ThiS-Proteins (MNXM730271) + Acceptor (MNXM8975) + an unsulfurated [sulfur carrier] (MNXM96151)
Not balanced or not checked.
Compounds:
- a sulfurated [sulfur carrier] (MNXM162398; metacycM:Sulfurated-Sulfur-Acceptors), H4S*, charge 0, SMILES [H]S[*]([H])([H])[H]
- a reduced two electron carrier (MNXM36; metacycM:Donor-H2), H4*, charge 0, SMILES [H][*]([H])([H])[H]
- a carboxy-adenylated-[ThiS sulfur-carrier protein] (MNXM8251; metacycM:Adenylated-ThiS-Proteins), C14H18N7O9P*, charge -1, SMILES [*]NCC(=O)NCC(=O)OP(=O)([O-])OC[C@H]1O[C@@H](N2C=NC3=C2N=CN=C3N)[C@H](O)[C@@H]1O
- AMP (MNXM728294; chebi:456215), C10H12N5O7P, charge -2, SMILES NC1=NC=NC2=C1N=CN2[C@@H]1O[C@H](COP(=O)([O-])[O-])[C@@H](O)[C@H]1O
- Thiocarboxyadenylated-ThiS-Proteins (MNXM730271; seedM:cpd28259), C4H7N2O2S*, charge 0, SMILES [*][NH2+]CC(=O)NCC(=O)[S-]
- Acceptor (MNXM8975; keggC:C00028)
- an unsulfurated [sulfur carrier] (MNXM96151; metacycM:Unsulfurated-Sulfur-Acceptors), H4*, charge 0, SMILES [H][*]([H])([H])[H]

The same reaction in each source database:
- ModelSEED rxn46530: Adenylated-ThiS-Proteins + Donor-H2 + Sulfurated-Sulfur-Acceptors = AMP + H+ + Acceptor + Thiocarboxyadenylated-ThiS-Proteins + Unsulfurated-Sulfur-Acceptors
